naphthazarin
Mus musculus, Comparative Toxicogenomics Database, MeSH C005503

Naphthazarin results in increased expression of mRNA:
- Cyp1a1 (PMID 26558468)
